Reaction: 2 Fe(2+) (MNXM1370983) + 2 a siderophore (MNXM165157) + NADP(+) (MNXM5) = 2 a reduced cytochrome cL (MNXM726780) + NADPH (MNXM738702)
Not balanced or not checked.
Compounds:
- Fe(2+) (MNXM1370983; chebi:29033), Fe, charge 2, SMILES [Fe+2]
- a siderophore (MNXM165157; metacycM:Siderophore), H4*, charge 0, SMILES [H][*]([H])([H])[H]
- NADP(+) (MNXM5; chebi:58349), C21H25N7O17P3, charge -3, SMILES NC(=O)C1=CC=C[N+]([C@@H]2O[C@H](COP(=O)([O-])OP(=O)([O-])OC[C@H]3O[C@@H](N4C=NC5=C4N=CN=C5N)[C@H](OP(=O)([O-])[O-])[C@@H]3O)[C@@H](O)[C@H]2O)=C1
- a reduced cytochrome cL (MNXM726780; metacycM:Cytochromes-CL-Red), H3Fe*, charge 2, SMILES [H][*]([H])([H])[Fe+2]
- NADPH (MNXM738702; chebi:57783), C21H26N7O17P3, charge -4, SMILES NC(=O)C1=CN([C@@H]2O[C@H](COP(=O)([O-])OP(=O)([O-])OC[C@H]3O[C@@H](N4C=NC5=C4N=CN=C5N)[C@H](OP(=O)([O-])[O-])[C@@H]3O)[C@@H](O)[C@H]2O)C=CC1

The same reaction in each source database:
- MetaCyc: 2 Fe2+ + 2 a siderophore + NADP+ <= 2 a siderophore-bound Fe(III) + NADPH + H+
- ModelSEED: NADP + 2 Fe+2 + 2 Siderophore = NADPH + H+ + 2 Cytochromes-CL-Red

Names: ferric-chelate reductase (NADPH)
EC numbers: 1.16.1.9 (ferric-chelate reductase (NADPH))
Source identifiers: MetaCyc RXN0-6555, ModelSEED rxn41231
MetaNetX MNXR123318
